Pathway figure: Modulating glioblastoma chemotherapy response: Evaluating long non-coding RNA effects on DNA damage response, glioma stem cell function, and hypoxic processes
Paper: Modulating glioblastoma chemotherapy response: Evaluating long non-coding RNA effects on DNA damage response, glioma stem cell function, and hypoxic processes. Edith Yuan, et al. Neurooncol Adv. 2022 Jan-Dec;4(1):vdac119. PMC9466271, F3
Possible Homo sapiens genes, matched automatically to the figure's text: HIF1A, EPAS1, HIF3A, HK2, KCNA5, KIF2A, KLK2, HOOK2, ITK, SLC22A3, ABCC6, FOXC1, PAK3, HOTAIR

Caption: Diagram of the role of HOTAIR and other lncRNAs in TMZ resistance and hypoxia. Hypoxia encourages TMZ resistance through induction of EMT and activation of the HIFa pathway. H19 and MALAT1 have been shown to modulate the EMT, while HOTAIR is shown here to inhibit HK2 activity in the HIF-1α pathway.
